Type: protein
Organism: Homo sapiens

Curated causal relations that act on it:
1. PRKCA (Protein kinase C alpha type) up-regulates [this protein] by phosphorylation at Ser492 (MTLTKSRsFTSSYAI), Ser312 (SKSHRRTsLPCIPRE), Ser438 (PGLLRRVsSTWTTTT), Ser465 (VRRDRSTsIKLQEAP), Ser428 (IPKRLRRsLPPGLLR).
  Evidence (PMID 19261611; Homo sapiens): Protein kinase c-mediated phosphorylation and activation of [this protein] regulate camp levels in human platelets. together, these results demonstrate that platelet activation stimulates pkc-dependent phosphorylation of [this protein] on ser(312), ser(428), ser(438), ser(465), and ser(492) leading to a subsequent increase in camp hydrolysis and 14-3-3 binding.
  Evidence (PMID 19261611; Homo sapiens): Phosphorylation and activation of [this protein] required the activation of pkc
2. PRKACA (cAMP-dependent protein kinase catalytic subunit alpha) acts, with unknown effect, on [this protein] by phosphorylation at Ser312 (SKSHRRTsLPCIPRE).
  Evidence (PMID 16153182; Homo sapiens): Ser312 of [this protein] was phosphorylated in an h-89-sensitive response to forskolin, indicative of phosphorylation by pka (camp-dependent protein kinase), but phosphorylation at this site did not stimulate 14-3-3 binding.

Regulated entity: PDE3A
Identifier: Q14432
Protein name: cGMP-inhibited 3',5'-cyclic phosphodiesterase 3A